pyrimidine deoxyribonucleotide phosphorylation

Organism: Arabidopsis thaliana
Source: AraCyc PMN 17

Identifier: PWY-7197
Pathway class: Metabolic Clusters; Pyrimidine Nucleotide Salvage
Part of: superpathway of pyrimidine deoxyribonucleoside salvage
Linked pathways: dTMP -> pyrimidine deoxyribonucleosides salvage; dCMP -> pyrimidine deoxyribonucleosides salvage; thymidine -> transport
References: PMID 12244448, 19563437, 21828290, 3048401

Summary:
Supporting evidence for this pathway in Arabidopsis thaliana col: This pathway is on the list of Accept-If-Predicted Pathways (AIPP) generated for the COMET project, which includes pathways that are present widely throughout the plant kingdom. The AIPP list contains pathways that are automatically accepted if they are predicted for any plant species database. However, AIPP pathways are not automatically imported into databases if they are not predicted by the Pathologic program. Summary from MetaCyc: General Background Deoxyribonucleotides are synthesised de novo at the diphosphate level through reduction of the 2’-hydroxyl group of the corresponding ribonucleotides (see pyrimidine deoxyribonucleotides de novo biosynthesis I). This reduction is mediated by the key enzyme ribonucleoside-diphosphate reductase. The de novo synthesis of ribonucleotides is very expensive, and organisms have adapted to salvage potential precursors from their environment. Since nucleotides can not be imported into the cell due to the negative charge of the phosphate groups, salvage is limited to free bases and nucleosides. Salvage is very important for many types of organisms and cells. It has been shown that in quiescent or terminally differentiated mammalian cells, resting in the G0 phase, ribonucleotide reductase is not produced due to a block during transcription and the cells rely on salvage for deoxyribonucleotides for DNA repair [PMID 3044582, 1696835]. Similarly, the salvage pathway is the sole provider of deoxyribonucleotides to be used in DNA repair or mitochondrial DNA replication in G1 cells. Studies with the plant Arabidopsis thaliana showed that uracil salvage is necessary for early development [PMID 19563437] and that uridine salvage plays a crucial role in photoassimilate allocation and partioning [PMID 21828290]. The deoxyribonucleosides enter through the cell membrane by facilitated diffusion via a low affinity, high capacity, non-concentrative nucleoside carrier protein with a wide specificity, possessed by almost all animal cells [PMID 3048401]. The next step in the salvage pathway is the phosphorylation of the nucleosides to monophosphates. Once phosphorylation occurs, the nucleotides are trapped intracellularly due to their negative charge. About This Pathway As shown in the pathway pyrimidine deoxyribonucleosides salvage, the deoxyribonucleosides are imported into the cell and phosphorylated by deoxyribonucleoside kinases at the 5' position. The monophosphates are then phosphorylated further to form the triphosphates that are required for DNA synthesis, as described in this pathway. dTMP is phosphorylated to the diphosphate form by a specific dTMP kinase (EC 2.7.4.9), while dCMP is phosphorylated in eukaryotes by the bifunctional UMP/CMP kinase (EC 2.7.4.14) and in prokaryotes by a dedicated (d)CMP kinase (EC 2.7.4.25). Both diphosphates, dUDP and dCDP, are phosphorylated to the triphosphate forms by the broad-substrate range nucleoside-diphosphate kinase (EC 2.7.4.6).

Steps:
1. ATP + dCMP => ADP + dCDP (EC 2.7.4.25, 2.7.4.14, 2.7.4.13; RXN-7913)
   enzyme: dCMP kinase, encoded by AT5G26667; evidence: PMID 9576794, 9784243. Note: The cDNA encoding a UMP/CMP kinase catalyzing the phosphorylation of uridine-5'-monophosphate (UMP) to form uridine-5'-diphosphate (UDP) was isolated from Arabidopsis thaliana. The enzyme expressed a comparable activity towards cytidine-5'-monophosphate (CMP) to form the corresponding diphosphate (CDP) and was therefore named UMP/CMP kinase. The data obtained fit a random Bi-Bi reaction mechanism. The molecular function was confirmed twofold, first by functional complementation of a UMP/CMP kinase deficient yeast mutant and second by characterization of the recombinant protein expressed in and purified from E. coli [PMID 9576794]. Site-directed mutagenesis demonstrated the importance of the characteristic glycine-rich sequence GGPG(S/A)GK for ATP binding and enzyme catalysis [PMID 9784243].
   enzyme: cytidylate kinase, encoded by AT5G26667; evidence: PMID 9576794, 9784243. Note: The cDNA encoding a UMP/CMP kinase catalyzing the phosphorylation of uridine-5'-monophosphate (UMP) to form uridine-5'-diphosphate (UDP) was isolated from Arabidopsis thaliana. The enzyme expressed a comparable activity towards cytidine-5'-monophosphate (CMP) to form the corresponding diphosphate (CDP) and was therefore named UMP/CMP kinase. The data obtained fit a random Bi-Bi reaction mechanism. The molecular function was confirmed twofold, first by functional complementation of a UMP/CMP kinase deficient yeast mutant and second by characterization of the recombinant protein expressed in and purified from E. coli [PMID 9576794]. Site-directed mutagenesis demonstrated the importance of the characteristic glycine-rich sequence GGPG(S/A)GK for ATP binding and enzyme catalysis [PMID 9784243].
   enzyme: (d)CMP kinase, encoded by AT3G60180, AT3G60961
2. ATP + dCDP => ADP + dCTP (EC 2.7.4.6; DCDPKIN-RXN)
   enzyme: dCDP kinase, encoded by AT4G09320.1
3. ATP + dTMP => ADP + dTDP (EC 2.7.4.12, 2.7.4.13, 2.7.4.9; DTMPKI-RXN)
   enzyme: thymidylate kinase, encoded by AT5G59440; evidence: PMID 18036198. Note: The TMPK gene of Arabidopsis thaliana (initially named ZEU1) encodes a thymidylate kinase, an enzyme that synthesizes dTDP, the immediate precursor for the DNA building block dTTP. Disruption of the gene by a T-DNA insertion resulted in early seed abortion, at the zygote stage. Expression of the gene in the mutant was able to rescue the phenotype [PMID 18036198]. Transcription of the gene is activated during the G1/S-phase transition of the cell cycle. The single TMPK gene is capable of producing two proteins by alternative splicing; the longer isoform is targeted to the mitochondria, and the shorter to the cytosol [PMID 18036198]. Similar N-terminal extensions of the longer isoform are also found in TMPK ESTs of maize and of white spruce, indicating that alternative splicing of TMPK maybe common in plants.
4. ATP + dTDP => ADP + dTTP (EC 2.7.4.6; DTDPKIN-RXN)
   enzyme: dTDP kinase, encoded by AT4G09320.1

Genes (10): PYR6, AT3G60180, AT3G60961, NDPK1, ZEU1, AT4G23900, AT1G17410, AT4G23895, NDPK3, NDPK2
